Regulated operon: yfhKLM
Species: Bacillus subtilis 168
Database: DBTBS 4.1

Genes
Genes Synonyms Direction Genome position Function COG ID
yfhK
+ 928803..929321 COG3103T
yfhL
+ 929406..929738 COG5658S
yfhM
+ 929725..930585 COG0596R

Operon evidence: Northern blotting (1.8 kb transcript)
Reference: Antelmann H, et al. (2000), Huang X, et al. (1999), Genbank D85082
Comments: Internal promoters in front of yfhL and yfhM, leading to a 1.2 kb and a 0.9 kb transcript, respectively. SubtiList and Genbank D85082 list a terminator after yfhK, but none after yfhM. Northern blotting results in BSORF show a yfhK, a yfhLM, and a yfhKLM transcript. Huang et al. found a sigW-dependent promoter in front of yfhL; the promoter in front of yfhM has not yet been identified.

Promoters

Binding factor Regulation Location Absolute position Binding seq.(cis-element) Experimental evidence
SigB Promoter ND 928733..928775 ACATGTTTCACCAGCCTGTCAATCAGGGAATACCACTTATATC Antelmann H, et al. (2000): HB
SigW Promoter -38:+6 929352..929395 ATGCATGAAACATTTCTTCTTTCTGCACGTAACAATGAGAAAGG Huang X, et al. (1999): S1
Cao M, et al. (2002): AR

Terminator

Terminator sequence Absolute position Position from stop codon Free energy [kcal/mol] Downstream of
CATCCGTCTGTCATAATGGCAGACTTTTTCTGTGCGTTT
     >>>>>>>>   <<<<<<<<
930606..930624
21..39
-11.6
yfhM
